Left side:
- gibberellin A12 [gibberellin A12(2−)]: CHEBI:58627; formula C20H26O4, charge -2; SMILES C=C1C[C@]23C[C@H]1CC[C@H]2[C@]1(C)CCC[C@@](C)(C(=O)[O-])[C@H]1[C@@H]3C(=O)[O-]
- H(+) [hydron]: CHEBI:15378; formula H, charge 1; SMILES [H+]
- 2 x 2-oxoglutarate [2-oxoglutarate(2−)]: CHEBI:16810; formula C5H4O5, charge -2; SMILES O=C([O-])CCC(=O)C(=O)[O-]
- 3 x O2 [dioxygen]: CHEBI:15379; formula O2, charge 0; SMILES O=O
Right side:
- gibberellin A9 [gibberellin A9(1−)]: CHEBI:73255; formula C19H23O4, charge -1; SMILES C=C1C[C@]23C[C@H]1CC[C@H]2[C@@]12CCC[C@@](C)(C(=O)O1)[C@H]2[C@@H]3C(=O)[O-]
- 2 x succinate [succinate(2−)]: CHEBI:30031; formula C4H4O4, charge -2; SMILES O=C([O-])CCC(=O)[O-]
- 2 x H2O [water]: CHEBI:15377; formula H2O, charge 0; SMILES O
- 3 x CO2 [carbon dioxide]: CHEBI:16526; formula CO2, charge 0; SMILES O=C=O
Reaction SMILES (left to right): [H][C@@]12CC[C@@H]3C[C@]1(CC3=C)[C@@H](C(=O)[O-])[C@@]1([H])[C@@]2(C)CCC[C@@]1(C)C(=O)[O-].O=C([O-])CCC(=O)C(=O)[O-].O=C([O-])CCC(=O)C(=O)[O-].O=O.O=O.O=O.[H+]>>[H][C@]12CC[C@]3([H])[C@](CC1=C)(C2)[C@@H](C(=O)[O-])[C@@]1([H])[C@@]32CCC[C@@]1(C)C(=O)O2.O=C([O-])CCC(=O)[O-].O=C([O-])CCC(=O)[O-].O=C=O.O=C=O.O=C=O.[H]O[H].[H]O[H]
Status: approved, chemically balanced.

Enzymes curated in Swiss-Prot (12 proteins, 4 organisms):
- Arabidopsis thaliana (Mouse-ear cress): GA20OX1, Gibberellin 20 oxidase 1 (Q39110; physiological direction left-to-right; experimental; PMID:7630935); GA20OX2, Gibberellin 20 oxidase 2 (Q39111; physiological direction left-to-right; experimental; PMID:7630935); GA20OX3, Gibberellin 20 oxidase 3 (Q39112; physiological direction left-to-right; experimental; PMID:7630935); GA20OX5, Gibberellin 20 oxidase 5 (Q4PT02; physiological direction left-to-right; by similarity); GA20OX4, Gibberellin 20 oxidase 4 (Q9C955; physiological direction left-to-right; by similarity)
- Triticum aestivum (Wheat): GA20ox1D, Gibberellin 20 oxidase 1-D (O04705; physiological direction left-to-right; experimental; PMID:16160850); GA20ox1B, Gibberellin 20 oxidase 1-B (O04706; physiological direction left-to-right; by similarity); GA20ox1A, Gibberellin 20 oxidase 1-A (O04707; physiological direction left-to-right; by similarity)
- Oryza sativa subsp. indica (Rice): 20ox2, Gibberellin 20 oxidase 2 (P0C5H5; physiological direction left-to-right; by similarity)
- Oryza sativa subsp. japonica (Rice): GA20OX1, Gibberellin 20 oxidase 1 (P93771; physiological direction left-to-right; by similarity); GA20OX2, Gibberellin 20 oxidase 2 (Q0JH50; physiological direction left-to-right; by similarity); GA20OX3, Gibberellin 20 oxidase 3 (Q69LD8; physiological direction left-to-right; by similarity)

Literature: PMID:7630935

These participants make up RHEA:60772: gibberellin A12 + 2 2-oxoglutarate + 3 O2 + H(+) = gibberellin A9 + 2 succinate + 3 CO2 + 2 H2O
Gene Ontology function: GO:0045544 gibberellin 20-oxidase activity
Comment: Published in: Toyomasu T., Kawaide H., Sekimoto H., von Numers C., Phillips A.L., Hedden P., Kamiya Y. Cloning and characterization of a cDNA encoding gibberellin 20-oxidase from rice (Oryza sativa) seedlings. Physiol. Plantarum 99:111-118(1997). DOI:10.1111/j.1399-3054.1997.tb03438.x Multistep reaction: RHEA:60776 + RHEA:60780 + RHEA:60788
